EC 3.1.3.85: glucosyl-3-phosphoglycerate phosphatase

Class: Hydrolases (EC 3.-.-.-) > Acting on ester bonds (EC 3.1.-.-) > Phosphoric monoester hydrolases (EC 3.1.3.-)
Reaction catalysed:
- (2R)-2-O-(alpha-D-glucopyranosyl)-3-phospho-glycerate + H2O = (2R)-2-O-(alpha-D-glucopyranosyl)-glycerate + phosphate
Rhea reactions: (2R)-2-O-(alpha-D-glucopyranosyl)-3-phospho-glycerate + H2O = (2R)-2-O-(alpha-D-glucopyranosyl)-glycerate + phosphate (RHEA:31343)
Comments:
- The enzyme is involved in biosynthesis of 2-O-(alpha-D-glucopyranosyl)-D-glycerate via the two-step pathway in which EC 2.4.1.266 catalyzes the conversion of GDP-glucose and 3-phospho-D-glycerate into 2-O-(alpha-D-glucopyranosyl)-3-phospho-D-glycerate, which is then converted to 2-O-(alpha-D-glucopyranosyl)-D-glycerate by glucosyl-3-phosphoglycerate phosphatase.
- In vivo the enzyme catalyzes the dephosphorylation of 2-O-(alpha-D-mannopyranosyl)-3-phospho-D-glycerate with lower efficiency.
- Divalent metal ions (Mg(2+), Mn(2+) or Co(2+)) stimulate activity.
Cofactors recorded on its proteins: Co(2+) (2), Mg(2+) (2), Ni(2+) (1)

Swiss-Prot proteins (5 in 5 organisms):
- Methanococcoides burtonii (strain DSM 6242 / NBRC 107633 / OCM 468 / ACE-M): gpgP (Q12XX5)
- Mycobacterium tuberculosis (strain ATCC 25618 / H37Rv): gpgP (P9WIC7)
- Mycobacterium tuberculosis (strain CDC 1551 / Oshkosh): gpgP (P9WIC6)
- Mycolicibacterium vanbaalenii (strain DSM 7251 / JCM 13017 / BCRC 16820 / KCTC 9966 / NRRL B-24157 / PYR-1) (Mycobacterium vanbaalenii): gpgP (A1TC01)
- Persephonella marina (strain DSM 14350 / EX-H1): gpgP (C0QRP9)
